# Mahvash disease
KEGG disease H02787
Category: Endocrine and metabolic disease

Mahvash disease (MVAH) is an autosomal recessive, hereditary pancreatic neuroendocrine tumor syndrome characterized by hyperglucagonemia, hyperaminoacidemia, and pancreatic alpha cell hyperplasia. It has been reported that biallelic inactivating mutations in GCGR gene cause this disease. GCGR encodes the glucagon receptor, a G-protein-coupled receptor expressed mainly in the liver and kidney. Upon glucagon binding, it activates the stimulatory G protein (Gs) and increases cAMP level, subsequently transducing glucagon signaling involved in glucose, amino acids and lipid metabolism.

Genes
- GCGR (glucagon receptor)

Classification
- Human diseases in ICD-11 classification > 05 Endocrine, nutritional or metabolic diseases > Endocrine diseases > Other disorders of glucose regulation or pancreatic internal secretion > 5A42  Increased secretion of glucagon

Cross-references
- ICD-11: 5A42
- OMIM: 619290

References
- Gild ML et al. Hypercalcemia in Glucagon Cell Hyperplasia and Neoplasia (Mahvash Syndrome): A New Association. J Clin Endocrinol Metab 103:3119-3123 (2018) doi:10.1210/jc.2018-01074
- Li H et al. The first pediatric case of glucagon receptor defect due to biallelic mutations in GCGR is identified by newborn screening of elevated arginine. Mol Genet Metab Rep 17:46-52 (2018) doi:10.1016/j.ymgmr.2018.09.006
